Relations of Homo sapiens TONSL in Comparative Toxicogenomics Database, through Pathway Commons
This database curates links between chemicals and genes. Its gene-to-gene pairs are inferred by rule, often only because both genes are linked to the same chemical, so the cited papers may not show a direct effect.

TONSL has its state changed by AQP7 [PMID 11972053, 32406909]; AQP9 [PMID 11972053, 19341753, 32406909]; AS3MT [PMID 28537708, 32406909]; CTSL [PMID 23968587, 32406909]; GSTO1 [PMID 16930657, 32406909]; PNP [PMID 12928150, 19248796, 32406909]; SLCO1B1 [PMID 16479312, 32406909].
TONSL is affected by 2,3,7,8-tetrachlorodibenzodioxine [PMID 29704546]; Arsenic [PMID 25304211]; CH-223191 [PMID 29704546]; FR900359 [PMID 37730182]; N(alpha)-methyl-L-tryptophan [PMID 31054353]; acrylamide [PMID 32763439]; aflatoxin B1 [PMID 27153756]; aristolochic acid A [PMID 33212167]; arsenite(3-) [PMID 32406909]; benzo[a]pyrene [PMID 32234424]; bisphenol A [PMID 31601247]; calcitriol [PMID 21592394]; copper(II) sulfate [PMID 19549813]; dicrotophos [PMID 28302478]; dioxygen [PMID 26516004]; quercetin [PMID 21632981]; sodium arsenite [PMID 34032870]; sunitinib [PMID 31533062]; testosterone [PMID 21592394]; urethane [PMID 28818685]; valproic acid [PMID 25979313, 28001369, 29154799].
TONSL is in a complex with G3BP1.